Curated chemical-gene interactions, Comparative Toxicogenomics Database
Organism: Fundulus heteroclitus

Effects on cell and tissue processes:
- the compound inhibits the reaction [[sodium arsenite results in increased excretion] which results in increased transport of Texas red], in Kidney Tubules, Proximal (PMID 36201872)

Compound: Nifedipine (MeSH D009543)
